Luteolin and Toll-like receptor signaling pathway
Luteolin Targets the Toll-Like Receptor Signaling Pathway in Prevention of Hepatic and Adipocyte Fibrosis and Insulin Resistance in Diet-Induced Obese Mice. Eun-Young Kwon, et al. Nutrients. 2018 Oct;10(10):1415. PMC6213163, Figure 7

Proposed role of luteolin in attenuating hepatic and adipocyte fibrosis and insulin resistance by targeting the Toll-like receptor signaling pathway in high-fat-fed mice. Luteolin improved chronic low-grade inflammation by modulating the TLR signaling pathway, resulting in suppression of hepatic and adipocyte fibrosis by decreasing pro-inflammatory cytokines, adipokine dysregulation, macrophage and extracellular matrix accumulation, and captesin gene expressions. Interestingly, Emr1 and Ccl7, important markers inducing low-grade inflammation, were affected by advanced age and greater body weight, which were normalized by luteolin treatment. Moreover, luteolin prevented hepatic lipotoxicity via an increase in uptake of FFA into adipocytes from plasma [] and the hepatic antioxidant system, which was linked to activation of lipogenesis in adipose tissue mediated via Tlr5, Map2k7, Mapk12, Mapk13, and Mapk9 gene expressions; further, Tlr5 may be a key transcription factor for luteolin-mediated lipotoxicity protection. Decreased plasma FFA levels by luteolin were associated with improved pancreatic islet dysfunction, which all contribute to improvement of lipotoxicity, fibrosis, and insulin resistance.

Automatic matches of the figure's words to Homo sapiens gene names (unchecked): CCL7, TLR5, CD68, CSF1R
